MNXR168681: reaction in the MetaNetX namespace

Reaction: 1-hexadecanoyl-sn-glycero-3-phosphocholine (MNXM1107742) + N-(5Z,8Z,11Z,14Z-eicosatetraenoyl)-1,2-di-(9Z-octadecenoyl)-sn-glycero-3-phosphoethanolamine (MNXM146032) + H(+) (MNXM1) = 1-hexadecanoyl-2-(5Z,8Z,11Z,14Z-eicosatetraenoyl)-sn-glycero-3-phosphocholine (MNXM13925) + 1,2-di-(9Z-octadecenoyl)-sn-glycero-3-phosphoethanolamine (MNXM737425)
Mass and charge balanced.
Compounds:
- 1-hexadecanoyl-sn-glycero-3-phosphocholine (MNXM1107742; chebi:72998), C24H50NO7P, charge 0, SMILES CCCCCCCCCCCCCCCC(=O)OC[C@@H](O)COP(=O)([O-])OCC[N+](C)(C)C
- N-(5Z,8Z,11Z,14Z-eicosatetraenoyl)-1,2-di-(9Z-octadecenoyl)-sn-glycero-3-phosphoethanolamine (MNXM146032; chebi:85277), C61H107NO9P, charge -1, SMILES CCCCC/C=C\C/C=C\C/C=C\C/C=C\CCCC(=O)NCCOP(=O)([O-])OC[C@@H](COC(=O)CCCCCCC/C=C\CCCCCCCC)OC(=O)CCCCCCC/C=C\CCCCCCCC
- H(+) (MNXM1; mnx:PROTON), H, charge 1, SMILES [H+]
- 1-hexadecanoyl-2-(5Z,8Z,11Z,14Z-eicosatetraenoyl)-sn-glycero-3-phosphocholine (MNXM13925; chebi:73003), C44H80NO8P, charge 0, SMILES CCCCC/C=C\C/C=C\C/C=C\C/C=C\CCCC(=O)O[C@H](COC(=O)CCCCCCCCCCCCCCC)COP(=O)([O-])OCC[N+](C)(C)C
- 1,2-di-(9Z-octadecenoyl)-sn-glycero-3-phosphoethanolamine (MNXM737425; chebi:74986), C41H78NO8P, charge 0, SMILES CCCCCCCC/C=C\CCCCCCCC(=O)OC[C@H](COP(=O)([O-])OCC[NH3+])OC(=O)CCCCCCC/C=C\CCCCCCCC

The same reaction in each source database:
- Rhea 45476: 1-hexadecanoyl-2-(5Z,8Z,11Z,14Z-eicosatetraenoyl)-sn-glycero-3-phosphocholine + 1,2-di-(9Z-octadecenoyl)-sn-glycero-3-phosphoethanolamine = N-(5Z,8Z,11Z,14Z-eicosatetraenoyl)-1,2-di-(9Z-octadecenoyl)-sn-glycero-3-phosphoethanolamine + 1-hexadecanoyl-sn-glycero-3-phosphocholine + H(+)
